MNXR131861: reaction in the MetaNetX namespace

Reaction: EpoR (MNXM162961) + Erythropoietin (MNXM52561) = Epo-EpoR complex (MNXM164760)
Not balanced or not checked.
Compounds:
- EpoR (MNXM162961; sabiorkM:28567), C40H74O3, charge 0, SMILES CCCCCCCCC=CCCCCCCCCCC(=O)OC(=O)CCCCCCCCCC=CCCCCCCCC
- Erythropoietin (MNXM52561; chebi:81579)
- Epo-EpoR complex (MNXM164760; sabiorkM:28566)

The same reaction in each source database:
- SABIO-RK 13226: EpoR + Epo = Epo-EpoR complex
